Quinazolines
organism not stated, Comparative Toxicogenomics Database, MeSH D011799

Interactions in context:
- Quinazolines binds to and results in decreased activity of MAPK14 protein (PMID 18817365)
- Quinazolines binds to and results in decreased activity of TRPV1 protein (PMID 16420034)

Effects on cell and tissue processes:
- Quinazolines results in decreased RNA splicing (PMID 25281741)
- Quinazolines results in decreased spliceosomal complex assembly (PMID 25281741)
